# chemotaxis protein methyltransferase CheR
KEGG ortholog K00575
Symbol: cheR
EC: 2.1.1.80

[Pathways]
Two-component system (map02020)
Bacterial chemotaxis (map02030)

[Functional classification]
KEGG Orthology (KO) > Brite Hierarchies > Protein families: signaling and cellular processes > Bacterial motility proteins
Enzymes > 2. Transferases > 2.1  Transferring one-carbon groups > 2.1.1  Methyltransferases > 2.1.1.80  protein-glutamate O-methyltransferase
Bacterial motility proteins > Flagellar system > Chemotaxis proteins > Two component system proteins

[Genes in model organisms]
Escherichia coli K-12 MG1655: cheR
Bacillus subtilis subsp. subtilis 168: cheR
Pseudomonas aeruginosa PAO1: PA0175, PA3348

[Cross-references]
COG: COG1352
GO: 0008983

[References]
Simms SA et al. Purification and characterization of the S-adenosylmethionine:glutamyl methyltransferase that modifies membrane chemoreceptor proteins in bacteria. J Biol Chem 262:8537-43 (1987) PMID:3298235
Miller LD et al. Diversity in bacterial chemotactic responses and niche adaptation. Adv Appl Microbiol 66:53-75 (2009) doi:10.1016/S0065-2164(08)00803-4
